Left side:
- 1-octadecanoyl-sn-glycero-3-phospho-(1D-myo-inositol) [1-octadecanoyl-sn-glycero-3-phospho-D-myo-inositol(1−)]: CHEBI:74243; formula C27H52O12P, charge -1; SMILES CCCCCCCCCCCCCCCCCC(=O)OC[C@@H](O)COP(=O)([O-])O[C@@H]1[C@H](O)[C@H](O)[C@@H](O)[C@H](O)[C@H]1O
- (5Z,8Z,11Z,14Z)-eicosatetraenoyl-CoA [arachidonoyl-CoA(4−)]: CHEBI:57368; formula C41H62N7O17P3S, charge -4; SMILES CCCCC/C=C\C/C=C\C/C=C\C/C=C\CCCC(=O)SCCNC(=O)CCNC(=O)[C@H](O)C(C)(C)COP(=O)([O-])OP(=O)([O-])OC[C@H]1O[C@@H](n2cnc3c(N)ncnc32)[C@H](O)[C@@H]1OP(=O)([O-])[O-]
Right side:
- 1-octadecanoyl-2-(5Z,8Z,11Z,14Z-eicosatetraenoyl)-sn-glycero-3-phospho-(1D-myo-inositol) [1-octadecanoyl-2-arachidonoyl-sn-glycero-3-phospho-D-myo-inositol(1−)]: CHEBI:133606; formula C47H82O13P, charge -1; SMILES CCCCC/C=C\C/C=C\C/C=C\C/C=C\CCCC(=O)O[C@H](COC(=O)CCCCCCCCCCCCCCCCC)COP(=O)([O-])O[C@@H]1[C@H](O)[C@H](O)[C@@H](O)[C@H](O)[C@H]1O
- CoA [coenzyme A(4−)]: CHEBI:57287; formula C21H32N7O16P3S, charge -4; SMILES CC(C)(COP(=O)([O-])OP(=O)([O-])OC[C@H]1O[C@@H](n2cnc3c(N)ncnc32)[C@H](O)[C@@H]1OP(=O)([O-])[O-])[C@@H](O)C(=O)NCCC(=O)NCCS
Reaction SMILES (left to right): CCCCCCCCCCCCCCCCCC(=O)OC[C@@H](O)COP(=O)([O-])O[C@@H]1[C@H](O)[C@H](O)[C@@H](O)[C@H](O)[C@H]1O.CCCCC/C=C\C/C=C\C/C=C\C/C=C\CCCC(=O)SCCNC(=O)CCNC(=O)[C@H](O)C(C)(C)COP(=O)([O-])OP(=O)([O-])OC[C@H]1O[C@@H](N2C=NC3=C2N=CN=C3N)[C@H](O)[C@@H]1OP(=O)([O-])[O-]>>CCCCC/C=C\C/C=C\C/C=C\C/C=C\CCCC(=O)O[C@H](COC(=O)CCCCCCCCCCCCCCCCC)COP(=O)([O-])O[C@@H]1[C@H](O)[C@H](O)[C@@H](O)[C@H](O)[C@H]1O.CC(C)(COP(=O)([O-])OP(=O)([O-])OC[C@H]1O[C@@H](N2C=NC3=C2N=CN=C3N)[C@H](O)[C@@H]1OP(=O)([O-])[O-])[C@@H](O)C(=O)NCCC(=O)NCCS
Status: approved, chemically balanced.

Enzymes curated in Swiss-Prot (5 proteins, 5 organisms):
- Mus musculus (Mouse): Mboat7, Membrane-bound acylglycerophosphatidylinositol O-acyltransferase MBOAT7 (Q8CHK3; physiological direction left-to-right; experimental; PMID:23097495, PMID:23472195)
- Bos taurus (Bovine): MBOAT7, Membrane-bound acylglycerophosphatidylinositol O-acyltransferase MBOAT7 (Q0VCY6; physiological direction left-to-right; by similarity)
- Danio rerio (Zebrafish) (Brachydanio rerio): mboat7, Membrane-bound acylglycerophosphatidylinositol O-acyltransferase mboat7 (Q7SZQ0; physiological direction left-to-right; by similarity)
- Homo sapiens (Human): MBOAT7, Membrane-bound acylglycerophosphatidylinositol O-acyltransferase MBOAT7 (Q96N66; physiological direction left-to-right; by similarity)
- Xenopus laevis (African clawed frog): mboat7, Membrane-bound acylglycerophosphatidylinositol O-acyltransferase mboat7 (Q5U4T9; physiological direction left-to-right; by similarity)

Literature: PMID:18094042, PMID:23472195, PMID:23097495

These participants make up RHEA:36835: 1-octadecanoyl-sn-glycero-3-phospho-(1D-myo-inositol) + (5Z,8Z,11Z,14Z)-eicosatetraenoyl-CoA = 1-octadecanoyl-2-(5Z,8Z,11Z,14Z-eicosatetraenoyl)-sn-glycero-3-phospho-(1D-myo-inositol) + CoA
Specific form of: a 1-acyl-sn-glycero-3-phospho-(1D-myo-inositol) + (5Z,8Z,11Z,14Z)-eicosatetraenoyl-CoA = a 1-acyl-2-(5Z,8Z,11Z,14Z-eicosatetraenoyl)-sn-glycero-3-phospho-(1D-myo-inositol) + CoA (RHEA:37015)
